GRIN1+GRIN2C
Organism: Homo sapiens

Ligands in cell-cell communication lists:
1. GLS+SLC17A6: listed by OmniPath ligrecextra; PMID 31776169, 32594024, 24155668
2. GLS+SLC17A7: listed by OmniPath ligrecextra; PMID 31776169, 32594024, 24155668
3. GLS+SLC17A8: listed by OmniPath ligrecextra; PMID 31776169, 32594024, 24155668
4. GLS+SLC1A1: listed by OmniPath ligrecextra; PMID 31776169, 32594024, 24155668
5. GLS+SLC1A2: listed by OmniPath ligrecextra; PMID 31776169, 32594024, 24155668
6. GLS+SLC1A3: listed by OmniPath ligrecextra; PMID 31776169, 32594024, 24155668
7. GLS+SLC1A6: listed by OmniPath ligrecextra; PMID 31776169, 32594024, 24155668
8. GLS+SLC1A7: listed by OmniPath ligrecextra; PMID 31776169, 32594024, 24155668
9. GLS2+SLC17A6: listed by OmniPath ligrecextra; PMID 31776169, 32594024, 24155668
10. GLS2+SLC17A7: listed by OmniPath ligrecextra; PMID 31776169, 32594024, 24155668
11. GLS2+SLC17A8: listed by OmniPath ligrecextra; PMID 31776169, 32594024, 24155668
12. GLS2+SLC1A1: listed by OmniPath ligrecextra; PMID 31776169, 32594024, 24155668
13. GLS2+SLC1A2: listed by OmniPath ligrecextra; PMID 31776169, 32594024, 24155668
14. GLS2+SLC1A3: listed by OmniPath ligrecextra; PMID 31776169, 32594024, 24155668
15. GLS2+SLC1A6: listed by OmniPath ligrecextra; PMID 31776169, 32594024, 24155668
16. GLS2+SLC1A7: listed by OmniPath ligrecextra; PMID 31776169, 32594024, 24155668
17. Glutamate (made or released through SLC17A6+GLS): listed by CellPhoneDB v5; Signaling by Glutamate; ligand-receptor
18. Glutamate (made or released through SLC17A6+GLS2): listed by CellPhoneDB v5; Signaling by Glutamate; ligand-receptor
19. Glutamate (made or released through SLC17A7+GLS): listed by CellPhoneDB v5; Signaling by Glutamate; ligand-receptor
20. Glutamate (made or released through SLC17A7+GLS2): listed by CellPhoneDB v5; Signaling by Glutamate; ligand-receptor
21. Glutamate (made or released through SLC17A8+GLS): listed by CellPhoneDB v5; Signaling by Glutamate; ligand-receptor
22. Glutamate (made or released through SLC17A8+GLS2): listed by CellPhoneDB v5; Signaling by Glutamate; ligand-receptor
23. Glutamate (made or released through SLC1A1+GLS): listed by CellPhoneDB v5; Signaling by Glutamate; ligand-receptor
24. Glutamate (made or released through SLC1A1+GLS2): listed by CellPhoneDB v5; Signaling by Glutamate; ligand-receptor
25. Glutamate (made or released through SLC1A2+GLS): listed by CellPhoneDB v5; Signaling by Glutamate; ligand-receptor
26. Glutamate (made or released through SLC1A2+GLS2): listed by CellPhoneDB v5; Signaling by Glutamate; ligand-receptor
27. Glutamate (made or released through SLC1A3+GLS): listed by CellPhoneDB v5; Signaling by Glutamate; ligand-receptor
28. Glutamate (made or released through SLC1A3+GLS2): listed by CellPhoneDB v5; Signaling by Glutamate; ligand-receptor
29. Glutamate (made or released through SLC1A6+GLS): listed by CellPhoneDB v5; Signaling by Glutamate; ligand-receptor
30. Glutamate (made or released through SLC1A6+GLS2): listed by CellPhoneDB v5; Signaling by Glutamate; ligand-receptor
31. Glutamate (made or released through SLC1A7+GLS): listed by CellPhoneDB v5; Signaling by Glutamate; ligand-receptor
32. Glutamate (made or released through SLC1A7+GLS2): listed by CellPhoneDB v5; Signaling by Glutamate; ligand-receptor
33. SLC17A6+GLS: listed by CellChatDB v2; Glutamate signalling; non-protein signaling; PMID 24155668, 31776169, 32594024
34. SLC17A6+GLS2: listed by CellChatDB v2; Glutamate signalling; non-protein signaling; PMID 24155668, 31776169, 32594024
35. SLC17A7+GLS: listed by CellChatDB v2; Glutamate signalling; non-protein signaling; PMID 24155668, 31776169, 32594024
36. SLC17A7+GLS2: listed by CellChatDB v2; Glutamate signalling; non-protein signaling; PMID 24155668, 31776169, 32594024
37. SLC17A8+GLS: listed by CellChatDB v2; Glutamate signalling; non-protein signaling; PMID 24155668, 31776169, 32594024
38. SLC17A8+GLS2: listed by CellChatDB v2; Glutamate signalling; non-protein signaling; PMID 24155668, 31776169, 32594024
39. SLC1A1+GLS: listed by CellChatDB v2; Glutamate signalling; non-protein signaling; PMID 24155668, 31776169, 32594024
40. SLC1A1+GLS2: listed by CellChatDB v2; Glutamate signalling; non-protein signaling; PMID 24155668, 31776169, 32594024
41. SLC1A2+GLS: listed by CellChatDB v2; Glutamate signalling; non-protein signaling; PMID 24155668, 31776169, 32594024
42. SLC1A2+GLS2: listed by CellChatDB v2; Glutamate signalling; non-protein signaling; PMID 24155668, 31776169, 32594024
43. SLC1A3+GLS: listed by CellChatDB v2; Glutamate signalling; non-protein signaling; PMID 24155668, 31776169, 32594024
44. SLC1A3+GLS2: listed by CellChatDB v2; Glutamate signalling; non-protein signaling; PMID 24155668, 31776169, 32594024
45. SLC1A6+GLS: listed by CellChatDB v2; Glutamate signalling; non-protein signaling; PMID 24155668, 31776169, 32594024
46. SLC1A6+GLS2: listed by CellChatDB v2; Glutamate signalling; non-protein signaling; PMID 24155668, 31776169, 32594024
47. SLC1A7+GLS: listed by CellChatDB v2; Glutamate signalling; non-protein signaling; PMID 24155668, 31776169, 32594024
48. SLC1A7+GLS2: listed by CellChatDB v2; Glutamate signalling; non-protein signaling; PMID 24155668, 31776169, 32594024